7-Ala-angiotensin (1-7)
Homo sapiens, Comparative Toxicogenomics Database, MeSH C092006

Interactions in context:
- 7-Ala-angiotensin (1-7) inhibits the reaction [diminazene aceturate inhibits the reaction [Lipopolysaccharides results in increased expression of AGT protein]] (PMID 26862037)
- 7-Ala-angiotensin (1-7) inhibits the reaction [diminazene aceturate promotes the reaction [Lipopolysaccharides results in increased expression of AGT protein alternative form]] (PMID 26862037)
- 7-Ala-angiotensin (1-7) inhibits the reaction [diminazene aceturate inhibits the reaction [Lipopolysaccharides results in increased expression of CCL2 mRNA]] (PMID 26862037)
- 7-Ala-angiotensin (1-7) inhibits the reaction [diminazene aceturate inhibits the reaction [Lipopolysaccharides results in increased expression of CCL2 protein]] (PMID 26862037)
- 7-Ala-angiotensin (1-7) inhibits the reaction [diminazene aceturate inhibits the reaction [Lipopolysaccharides results in increased expression of CXCL8 mRNA]] (PMID 26862037)
- 7-Ala-angiotensin (1-7) inhibits the reaction [diminazene aceturate inhibits the reaction [Lipopolysaccharides results in increased expression of CXCL8 protein]] (PMID 26862037)
- 7-Ala-angiotensin (1-7) inhibits the reaction [diminazene aceturate inhibits the reaction [Lipopolysaccharides results in increased expression of IL6 mRNA]] (PMID 26862037)
- 7-Ala-angiotensin (1-7) inhibits the reaction [diminazene aceturate inhibits the reaction [Lipopolysaccharides results in increased expression of IL6 protein]] (PMID 26862037)
- 7-Ala-angiotensin (1-7) inhibits the reaction [diminazene aceturate inhibits the reaction [Lipopolysaccharides results in increased phosphorylation of MAPK1 protein]] (PMID 26862037)
- 7-Ala-angiotensin (1-7) inhibits the reaction [diminazene aceturate inhibits the reaction [Lipopolysaccharides results in increased phosphorylation of MAPK3 protein]] (PMID 26862037)
- 7-Ala-angiotensin (1-7) inhibits the reaction [diminazene aceturate inhibits the reaction [Lipopolysaccharides results in increased phosphorylation of NFKBIA protein]] (PMID 26862037)
